Curated chemical-gene interactions, Comparative Toxicogenomics Database
Organism: Salmo salar

The compound results in increased activity of protein:
- CYP1A (PMID 10856602)

Interactions in context:
- [4-nonylphenol co-treated with bisphenol A co-treated with Hexachlorocyclohexane co-treated with o,p'-DDT co-treated with the compound] results in increased activity of CYP1A protein (PMID 10856602)
- [the compound co-treated with 4-nonylphenol] results in increased activity of CYP1A protein (PMID 10856602)

Compound: Chlorodiphenyl (54% Chlorine) (MeSH D020111)
